MNXR113195: S-adenosyl-L-methionine:(2S)-5,7,4'-trihydroxyflavanone 7-O-methyltransferase

Reaction: S-adenosyl-L-homocysteine (MNXM1102167) + H(+) (MNXM1) + (2S)-sakuranetin (MNXM4915) = S-adenosyl-L-methionine (MNXM1363767) + (2S)-naringenin (MNXM738152)
Mass and charge balanced.
EC numbers: 2.1.1.232 (naringenin 7-O-methyltransferase)

The same reaction in each source database:
- KEGG R09791 (S-adenosyl-L-methionine:(2S)-5,7,4'-trihydroxyflavanone 7-O-methyltransferase): S-Adenosyl-L-methionine + Naringenin <=> S-Adenosyl-L-homocysteine + Sakuranetin
- MetaCyc RXN-7773: S-adenosyl-L-methionine + (2S)-naringenin => (2S)-sakuranetin + S-adenosyl-L-homocysteine + H+
- Rhea 31539: (2S)-naringenin + S-adenosyl-L-methionine = (2S)-sakuranetin + S-adenosyl-L-homocysteine + H(+)
- ModelSEED rxn16633 (S-adenosyl-L-methionine:(2S)-5,7,4'-trihydroxyflavanone 7-O-methyltransferase; NOMT; R09791; naringenin 7-O-methyltransferase): S-Adenosyl-L-methionine + Naringenin = S-Adenosyl-homocysteine + H+ + Sakuranetin
